Organism: Homo sapiens
Category: Metabolite Pathway / Drug Action

Summary:
Propantheline is an antimuscarinic agent used to treat urinary incontinence, hyperhidrosis, as well as cramps and spasms of the stomach, intestines, and bladder. For the treatment of enuresis. It has also been used for hyperhidrosis, and cramps or spasms of the stomach, intestines or bladder. Propantheline is an anticholinergic drug, a medication that reduces the effect of acetylcholine, a chemical released from nerves that stimulates muscles, by blocking the receptors for acetylcholine on smooth muscle (a type of muscle). It also has a direct relaxing effect on smooth muscle. Propantheline is used to treat or prevent spasm in the muscles of the gastrointestinal tract in the irritable bowel syndrome. Action is achieved via a dual mechanism: (1) a specific anticholinergic effect (antimuscarinic) at the acetylcholine-receptor sites and (2) a direct effect upon smooth muscle (musculotropic). Propantheline is administered as an oral tablet. Possible side effects may include dry mouth, dizziness, nervousness, and headache.

Proteins:
Inositol 1,4,5-trisphosphate receptor type 1 (ITPR1, Q14643); Protein kinase C alpha type (PRKCA, P17252); Voltage-dependent P/Q-type calcium channel subunit alpha-1A (CACNA1A, O00555); Voltage-dependent L-type calcium channel subunit beta-1 (CACNB1, Q02641); Voltage-dependent calcium channel subunit alpha-2/delta-2 (CACNA2D2, Q9NY47); Myosin light chain kinase, smooth muscle (MYLK, Q15746); Muscarinic acetylcholine receptor M1 (CHRM1, P11229); Myosin light chain 3 (MYL3, P08590); Calmodulin-1 (CALM1, P0DP23); Phospholipase; Calmodulin; Kinase

Genes in the diagram:
GNAQ, PLCB1, PPP1CB

Compounds and other labels in the diagram:
Acetylcholine ; Activation; Calcium; diacylglycerol; Inhibition; Inositol 1,4,5-trisphosphate; Magnesium; Manganese; Phosphatidylinositol 4,5-bisphosphate; Propantheline; Protein

References:
PMID 29126136, PMID 36922011, PMID 31643394, PMID 6385987, PMID 7925473, PMID 12508121, PMID 3417683, PMID 3357795, PMID 2789520, PMID 11118617, PMID 10760467, PMID 9628581, PMID 10198165, PMID 8575746, PMID 9160829, PMID 7945203, PMID 7852357, PMID 7500840

Pathway: Propantheline Action Pathway (SMP0126413)